PRKCI
Organism: Homo sapiens

Complexes listed under this subunit:
1. PRKCI, PARD6A [PDB; PDB:1wmh]
2. PRKCI x2, PRKCE x2 [PDB; PDB:5lih]
3. PRKCI, LLGL1, R4GMM2 [PDB; PDB:8r3y]
4. PRKCI x2, LLGL2 x2 [PDB; PDB:9ejm, PDB:8r3x]
5. PRKCI x2 [PDB; PDB:3a8w, PDB:3zh8, PDB:3a8x, PDB:6ilz]
6. PAR-3-aPKC-Tiam1 complex: PRKCI, TIAM1, TIAM2 [Compleat; PMID 15723051]
7. PARD3B-PARD6A-PRKCI complex: PRKCI, PARD3B, PARD6A [CORUM; PMID 11260256]
8. mPar6c-Mlgl-aPKC complex: PRKCI, LLGL1, LLGL2, PARD6A [Compleat; PMID 12629547]
9. LLGL2-PAR-6B-PRKCI complex: PRKCI, LLGL2, PARD6B [CORUM, Compleat; PMID 12725730]
10. LLGL1-PAR-6B-PRKCI complex: PRKCI, LLGL1, PARD6B [CORUM, Compleat; PMID 12725730]
11. MAP2K5-PRKCI-SQSTM1 complex: PRKCI, MAP2K5, SQSTM1 [CORUM, Compleat; PMID 12813044]
12. Traf6-p62-aPKC complex, RANK-L stimulated: PRKCI, SQSTM1, TRAF6 [Compleat; PMID 14960283]
13. HT_DM_Cluster186: PRKCI, PRKCZ, LLGL1, LLGL2, PARD6G, PARD6B, PARD6A [Compleat; PMID 22036573]